Regulon: MalR regulon
Species: Lactococcus lactis subsp. lactis Il1403
Database: RegPrecise 3
Biological process: Maltose utilization; Maltodextrin utilization
Effector: Maltose
Regulator family: LacI
Regulator locus tag: L0144
Regulog: MalR - Streptococcaceae
Regulator type: Transcription factor
Regulation mode: repressor
Size: 4 genes in 2 operons
Method: comparative genomics reconstruction; positions are relative to the first gene's start codon

Regulated operons:
Operon nepU
  Site: TGTCGCAAACGGTTGCGTCA at -187 (score 5.5)
  nepU (L128694): Neopullulanase (EC 3.2.1.135)
Operon malE-malF-malG
  Site: AAAAGCAAACGGTTGTGTAA at -68 (score 5.6)
  malE (L128695): Maltose/maltodextrin ABC transporter, substrate-binding protein
  malF (L128696): Maltose/maltodextrin ABC transporter, permease protein 1
  malG (L128697): Maltose/maltodextrin ABC transporter, permease protein 2
